An enzyme class
Reactions measured:
- H2O + p-Nitrophenyl-beta-D-fucoside <-> beta-D-Fucose + p-Nitrophenol

EC 3.2.1.38, beta-D-fucosidase (SABIO-RK enzyme)
Other names: beta-D-fucoside fucohydrolase; beta-fucosidase
Class: Hydrolases > Glycosidases > Hydrolysing O-glycosyl compounds